TMEM183A
Organism: Homo sapiens
Identifier: Q8IXX5
Protein name: Transmembrane protein 183A

Regulation collected from pathway and interaction resources:
1. ESR1 (Estrogen receptor) regulates transcription of TMEM183A [HTRIdb; PMID 18414489]
2. TP73 (Tumor protein p73) regulates transcription of TMEM183A [HTRIdb; PMID 21245298]
3. Binding partners, no direction known: IFIT3 [HINT, HuRI, IntAct; PMID 30833792, 25416956, 32296183]

Intercellular roles and location: intracellular, transmembrane, transmembrane predicted